A Yes-associated protein (YAP)–glutaminase axis mediates hepatic stellate cell transdifferentiation and liver fibrosis
YAPping About Glutaminolysis in Hepatic Fibrosis. Lloyd D. Harvey, et al. Gastroenterology. 2018 Apr;154(5):1231-1233. PMC6456336, Figure 1

A Yes-associated protein (YAP)–glutaminase axis mediates hepatic stellate cell transdifferentiation and liver fibrosis. Du et al present findings demonstrating that Hedgehog signaling mediates the up-regulation of glutaminase via a downstream mediator YAP of the Hippo signaling pathway. Up-regulation of glutaminase, an anaplerotic reaction that replenishes metabolic intermediates, such as α-ketoglutarate, sustains increased bioenergetic and biomass requirements of proliferating cells. Glutaminolysis has a critical role in the transdifferentiation of hepatic stellate cells into myofibroblasts, demonstrating increased proliferative, migratory, and fibrogenic capacities in the manifestation of liver fibrosis. Novel therapeutic and diagnostic strategies could be envisioned based on these molecular findings. TCA, tricarboxylic acid.

Automatic matches of the figure's words to Homo sapiens gene names (unchecked): SHH, IHH, DHH, YY1AP1
